Ush1g (MGI:MGI:2450757)
Organism: Mus musculus
Type: Gene Ontology causal activity model

Annotated activities:
- Ush1g has identical protein binding; input Ush1g [PMID 15590703]
- Ush1g acts causally upstream of or within inner ear receptor cell differentiation [PMID 12588793]
- Ush1g acts causally upstream of or within sensory perception of sound [PMID 1927362]
- Ush1g acts causally upstream of or within inner ear morphogenesis [PMID 1927362]
- Ush1g acts causally upstream of or within inner ear receptor cell stereocilium organization (occurs in organ of Corti) [PMID 18339676]
- Ush1g has protein binding; input Ush1c [PMID 15590703]
- Ush1g has protein binding; input Myo7a [PMID 15590703]
- Ush1g has protein binding; input Whrn; occurs in retina [PMID 17906286]
- Ush1g has spectrin binding [PMID 23704327]
Other statements:
- Ush1g (located in ciliary basal body (part of retina)) [PMID 17906286]
- Ush1g (located in cytoplasm) [PMID 15590703]
- Ush1g (located in membrane) [PMID 12651873]
- Ush1g (located in photoreceptor connecting cilium (part of retina)) [PMID 17906286]
- Ush1g (located in photoreceptor inner segment (part of retina)) [PMID 17906286]